Ndp mouse PMID:30936556
GO-CAM causal activity model. Organism: Mus musculus.

Activities in causal order:
1. activity of Ndp [mutant phenotype: PMID 30936556]
   is causally upstream of or within step 2 (neuron differentiation) [mutant phenotype: PMID 30936556]
2. neuron differentiation
   occurs in: astrocyte [PMID 30936556]
3. activity of Ndp [mutant phenotype: PMID 30936556]
   is causally upstream of or within step 4 (dendrite development) [mutant phenotype: PMID 30936556]
4. dendrite development
   occurs in: astrocyte [PMID 30936556]
5. activity of Ndp [mutant phenotype: PMID 30936556]
   is causally upstream of or within dendritic spine development [mutant phenotype: PMID 30936556]
6. activity of Lgr6 [mutant phenotype: PMID 30936556]
   is causally upstream of or within step 7 (cell population proliferation) [mutant phenotype: PMID 30936556]
7. cell population proliferation
   occurs in: astrocyte [PMID 30936556]
8. activity of Ndp [mutant phenotype: PMID 30936556]
   is causally upstream of or within exploration behavior [mutant phenotype: PMID 30936556]

Gene products: Lgr6, Ndp